# Straboviridae internal protein II
KEGG ortholog K26758
Symbol: ipi2

Pathways:
  Virion - Bacteriophages T4 and T7 (map03259)

Functional classification:
  KEGG Orthology (KO) > Brite Hierarchies > Viral protein families > Viral proteins
  Viral proteins > dsDNA viruses (phages) > Escherichia phage

References:
  Isobe T et al. Primary structure of bacteriophage T4 internal protein II and characterization of the cleavage upon phage maturation. J Mol Biol 102:349-65 (1976) PMID:1271467
